# hematopoietic SH2 domain-containing protein
KEGG ortholog K23699
Symbol: HSH2D

## Functional classification
KEGG Orthology (KO) > Brite Hierarchies > Protein families: signaling and cellular processes > Domain-containing proteins not elsewhere classified
Domain-containing proteins not elsewhere classified > Src homology (SH) domain-containing proteins > Other SH2 and SH3-containing proteins

## Genes in model organisms
Homo sapiens (human): HSH2D
Mus musculus (house mouse): Hsh2d
Rattus norvegicus (rat): Hsh2d
Danio rerio (zebrafish): hsh2d

## References
Oda T et al. HSH2: a novel SH2 domain-containing adapter protein involved in tyrosine kinase signaling in hematopoietic cells. Biochem Biophys Res Commun 288:1078-86 (2001) doi:10.1006/bbrc.2001.5890
